Protein complexes predicted from mass spectrometry experiments, hu.MAP 3.0, confidence level 6 of 6 (1 is the highest)
Organism: Homo sapiens

Complex 14808.1: CENPX, CHP2, ZFX, ITGB3BP, CENPW, CENPP, CENPU, CENPQ, CENPL, CENPI, CENPT, CENPN, CENPK, CENPO, CENPH, CENPM, TBC1D13
Complex 14809.1: CDC14B, TRIM36, DCAF16
Complex 14810.1: ASPHD1, GRAMD4, TBC1D15, PLSCR4
Complex 14811.1: OIP5, G0S2, CENPA, CAV3, MIS18BP1, CCDC170, HJURP, MIS18A
Complex 14812.1: LDHA, LDHB, LDHC, LDHAL6A, FAABTP
Complex 14813.1: SAC3D1, SPANXN4, PRSS33, DCUN1D1, SSU72, TBC1D13
Complex 14814.1: TEAD2, DACT2, TWIST2, ZBTB20
Complex 14815.1: TWIST2, TCF7L2
Complex 14816.1: TRIM49, FBXO11, SCML4, LBHD1, MYLK2
Complex 14817.1: STIM1, DENND4A, CLDN19, METTL6
Complex 14818.1: INTS13, INTS10
Complex 14819.1: DCX, PLIN2
Complex 14820.1: IL33, MB, USP38, RSAD2, GALM, CFAP263
Complex 14821.1: TBKBP1, ANGPT1, ANGPT4
Complex 14822.1: CSTB, SOD2, DBI, GOT1, GOT1L1, GSDMC
Complex 14823.1: RUNX1T1, PRDM12
Complex 14824.1: DCDC2B, PPIAL4G, TMEM220, FAT4, FAT3, DCHS1
Complex 14825.1: ZBTB43, TECTA, ZIC2
Complex 14826.1: HBD, CELA3B, FCRL2
Complex 14827.1: IFNA8, OMA1, CNPPD1, DNAH17
Complex 14828.1: ST8SIA6, PTCH1, GUCD1
Complex 14829.1: PALM3, NPIPB7, S1PR2
Complex 14830.1: DDX60L, CRYBG2, NEIL3, ARHGEF10L
Complex 14831.1: MSX2, ANKRD40, CIMIP2A, ULK4, SLC25A2, AGO2
Complex 14832.1: EIF4B, IQSEC2, APBA2
Complex 14833.1: PHC1, SFMBT2
Complex 14834.1: MYC, MXI1, MAX, MXD1, MXD4, WBP2NL, MNT, MXD3, DNAH6
Complex 14835.1: NECAB2, NECAB1, NECAB3, IP6K3
Complex 14836.1: HLA-DQA2, HLA-DQA1
Complex 14837.1: ZNF142, ZNF775, CACNG5
Complex 14838.1: ADGRL2, ADGRL3, FLRT3, FLRT1
Complex 14839.1: GADD45A, BRCC3, ARL4C, PHLDA2, TSEN54, TSEN2, TSEN15, CLP1, TSEN34, THTPA, GREB1L, AMMECR1
Complex 14840.1: NPTX2, CLEC4F
Complex 14841.1: BRCA2, MORF4L2, PALB2, C14orf93
Complex 14842.1: CDH5, KCNJ11, TRPM8, GPAM
Complex 14843.1: MVD, SOX4, CCDC15, GTF2IRD2B, GTF2IRD2, PHPT1
Complex 14844.1: RNF13, CD1A, AREG, HPSE2, RNF167
Complex 14845.1: OXT, SHC1, ALK
Complex 14846.1: POLB, PARP1, XRCC6, XRCC5, RPA2, XRCC1, XPA, RPA1, RPA3, CETN2, LIG3, XPC, SSBP1, SSRP1, RPA4, WRN, HLTF, RPAIN, CHD1L, APLF, PRIMPOL, PNKP, MACROD1, RNF146, TDP1, CLEC1B, PARP2
Complex 14847.1: EEF2K, FKBP6, OSBP, PDE4A, CDC37L1, OSBP2
